gah_fig2c.ode (SBML model, repository matthiaskoenig/sbmlutils)

XPP model
This model was converted from XPP ode format to SBML using sbmlutils-0.1.5a6.
# numbers: number Cm=1.0
# parameters: p Iapp=3.35 p gA=0.39 p theta_m=-24.0 p gNa=112.5,gK=225.0,gL=0.25 p sigma_m=11.5 p theta_h=-58.3 , sigma_h=-6.7 p theta_n=-12.4 , sigma_n=6.8 p theta_t_h=-60 , sigma_t_h=-12.0 p theta_tna=-14.6, sigma_tna=-8.6 p theta_tnb=1.3 , sigma_tnb=18.7 p theta_a=-50 , sigma_a=20 p theta_b=-70 , sigma_b=-6 p tau_b=150, tau_a=2 p power_n=2.0 p V_Na=50.0,V_K=-90.0,V_L=-70.0
# auxilary functions: GAMMAF(VV,theta,sigma)=1.0/(1.0+exp(-(VV-theta)/sigma))
# innitial conditions V(0)=-70.038 h(0)=0.8522 n(0)=0.000208 a(0)=0.2686 b(0)=0.5016 # functions: m_inf=GAMMAF(V,theta_m,sigma_m) h_inf=GAMMAF(V,theta_h,sigma_h) n_inf=GAMMAF(V,theta_n,sigma_n) a_inf=GAMMAF(V,theta_a,sigma_a) b_inf=GAMMAF(V,theta_b,sigma_b) tau_h(V)=0.5+14.0*GAMMAF(V,theta_t_h,sigma_t_h) tau_n(V)=(0.087+11.4*GAMMAF(V,theta_tna,sigma_tna))*(0.087+11.4*GAMMAF(V,theta_tnb,sigma_tnb))
# ode's V'=-gNa*m_inf^3*h*(V-V_Na)-gK*(n^power_n)*(V-V_K)-gL*(V-V_L)-gA*a^3*b*(V-V_k)+Iapp h'=(h_inf-h)/tau_h (V) n'=(n_inf-n)/tau_n(V) a'=(a_inf-a)/tau_a b'=(b_inf-b)/tau_b
# @ MAXSTOR=16000000 @ BACK=Black @ XP=T @ YP=Vs @ AXES=2 @ TOTAL=1000.0 @ DT=0.01 @ NJMP=1 @ T0=0.0 @ TRANS=0.0 @ NMESH=40 @ METH=rungekutta @ DTMIN=0.001 @ DTMAX=1.0 @ TOLER=0.00001 @ BOUND=10000.0 @ DELAY=0.0 @ XLO=0.0, XHI=1000.0, YLO=-90.0, YHI=50.0 @ NTST=50,NMAX=20000,NPR=50 @ DS=0.02,DSMIN=0.001,DSMAX=0.5 @ PARMIN=-10,PARMAX=200,NORMMIN=0.0,NORMMAX=10000.0 @ AUTOVAR=V,AUTOXMIN=-10.0,AUTOXMAX=100.0,AUTOYMIN=-90.0,AUTOYMAX=90.0
done
This file has been produced by sbmlutils.
Copyright © 2017 Matthias Koenig
Redistribution and use of any part of this model, with or without modification, are permitted provided that the following conditions are met:
Redistributions of this SBML file must retain the above copyright notice, this list of conditions and the following disclaimer.
Redistributions in a different form must reproduce the above copyright notice, this list of conditions and the following disclaimer in the documentation and/or other materials provided with the distribution.


Rules and equations
- d(V)/dt = (-gNa) * m_inf^3 * h * (V - V_Na) - gK * n^power_n * (V - V_K) - gL * (V - V_L) - gA * a^3 * b * (V - V_k) + Iapp
- d(h)/dt = (h_inf - h) / tau_h(V)
- d(n)/dt = (n_inf - n) / tau_n(V)
- d(a)/dt = (a_inf - a) / tau_a
- d(b)/dt = (b_inf - b) / tau_b
- (variable not named in the file) = 1 / (1 + exp((-(VV - theta)) / sigma))
- m_inf = GAMMAF(V, theta_m, sigma_m)
- h_inf = GAMMAF(V, theta_h, sigma_h)
- n_inf = GAMMAF(V, theta_n, sigma_n)
- a_inf = GAMMAF(V, theta_a, sigma_a)
- b_inf = GAMMAF(V, theta_b, sigma_b)
- (variable not named in the file) = 0.5 + 14 * GAMMAF(V, theta_t_h, sigma_t_h)
- (variable not named in the file) = (0.087 + 11.4 * GAMMAF(V, theta_tna, sigma_tna)) * (0.087 + 11.4 * GAMMAF(V, theta_tnb, sigma_tnb))

Functions
- max(x, y) = {x if x > y; otherwise y}
- min(x, y) = {x if x < y; otherwise y}
- heav(x) = {0 if x < 0; 1 if x > 0}

Parameters
Cm = 1; Iapp = 3.35; gA = 0.39; theta_m = -24; gNa = 112.5; gK = 225; gL = 0.25; sigma_m = 11.5; theta_h = -58.3; sigma_h = -6.7; theta_n = -12.4; sigma_n = 6.8
theta_t_h = -60; sigma_t_h = -12; theta_tna = -14.6; sigma_tna = -8.6; theta_tnb = 1.3; sigma_tnb = 18.7; theta_a = -50; sigma_a = 20; theta_b = -70; sigma_b = -6; tau_b = 150; tau_a = 2
power_n = 2; V_Na = 50; V_K = -90; V_L = -70; V = -70.038; h = 0.8522; n = 0.000208; a = 0.2686; b = 0.5016